L-sorbose degradation

Organisms with evidence: Klebsiella pneumoniae
Source: MetaCyc

Identifier: P302-PWY
Synonyms: L-sorbose metabolism
Pathway class: Sugar Degradation
Expected taxonomic range: Bacteria; Viridiplantae
Key reactions: L-sorbose 1-phosphate reductase
References: PMID 6361004

Summary:
Klebsiella pneumoniae metabolizes L-sorbose to D-fructose-6-phosphate, which then enters glycolysis. L-Sorbose is transported into the cell, phosphorylated, and then converted to D-fructose-6-phosphate by two soluble enzymes. [PMID 6361004]

Reactions in order:
1. NAD(P)H + keto-L-sorbose 1-phosphate + H+ <=> NAD(P)+ + D-sorbitol 6-phosphate (EC 1.1.1.-; R262-RXN)
   enzyme: L-sorbose 1-phosphate reductase, gene not recorded
   enzyme: L-sorbose 1-phosphate reductase [Klebsiella pneumoniae], encoded by sorE; located in cytosol
2. D-sorbitol 6-phosphate + NAD+ <=> keto-D-fructose 6-phosphate + NADH + H+ (EC 1.1.1.140; SORB6PDEHYDROG-RXN)
   enzyme: sorbitol-6-phosphate 2-dehydrogenase, gene not recorded
   enzyme: sorbitol-6-phosphate 2-dehydrogenase [Escherichia coli], encoded by srlD (b2705); inhibited by N-ethylmaleimide, D-mannopyranose 6-phosphate, 5-phospho-D-arabinonate, 5-phospho-D-arabinonohydroxamate, diethylpyrocarbonate; located in cytosol
   enzyme: sorbitol-6-phosphate 2-dehydrogenase [Streptococcus mutans], encoded by srlD (Q9X671)
   enzyme: sorbitol-6-phosphate 2-dehydrogenase [Klebsiella pneumoniae], encoded by sorD; located in cytosol

Genes (3): sorE, srlD, sorD
